The Pentapeptide Repeat-containing Protein (PPRP) Family (TC 9.B.394)
============================================================

Transporter Classification Database family. Class 9: Incompletely Characterized Transport Systems; subclass 9.B: Putative transport proteins. 5 transport systems.

9.B.394.1.1  Pentapeptide repeat-containing protein (PPRP) of 1825 aas and 16 TMSs in a 4 + 4 + 4 + 4 TMS arrangement.
  Example: PPRP of Microcystis aeruginosa
  Protein: WP_002788339.1 - pentapeptide repeat-containing protein - Microcystis aeruginosa - 16 TMS

9.B.394.1.2  Pentapeptide repeat-containing protein, PPRP, of 276 aas and 4 TMSs.
  Example: PPRP of Rubidibacter lacunae
  Protein: WP_040654607.1 - pentapeptide repeat-containing protein - Rubidibacter lacunae - 4 TMS

9.B.394.1.3  Pentapeptide repeat-containing protein, PPRP. of 720 aas and 6 or 7 TMSs spaced closely together near the N-terminus of the protein.
  Example: PRPP of Leptolyngbyaceae cyanobacterium SL_5_9 (stromatolite metagenome)
  Protein: NJN58677.1 - MAG: pentapeptide repeat-containing protein - Leptolyngbyaceae cyanobacterium SL_5_9 - 7 TMS

9.B.394.1.4  Pentapeptide repeat-containing protein, PPRP, of 403 aas and 5 closely spaced TMSs near the N-terminus of the protein.
  Example: PRPP of Microcystis aeruginosa
  Protein: WP_002804028.1 - pentapeptide repeat-containing protein - Microcystis aeruginosa - 5 TMS

9.B.394.1.5  Pentapeptide repeat-containing protein, PPRP, of 280 aas and 6 central TMSs.
  Example: PPRP of Allocoleopsis franciscana
  Protein: WP_015185882.1 - pentapeptide repeat-containing protein - Allocoleopsis franciscana - 6 TMS